5-(3-bromophenyl)-1,3-dihydro-2H-benzofuro(3,2-e)-1,4-diazepin-2-one
Homo sapiens, Comparative Toxicogenomics Database, MeSH C587048

5-(3-bromophenyl)-1,3-dihydro-2H-benzofuro(3,2-e)-1,4-diazepin-2-one results in decreased activity of protein:
- P2RX4 (PMID 30545933)

Interactions in context:
- 5-(3-bromophenyl)-1,3-dihydro-2H-benzofuro(3,2-e)-1,4-diazepin-2-one inhibits the reaction [Adenosine Triphosphate results in increased activity of P2RX4 protein] (PMID 30545933)

Effects on cell and tissue processes:
- 5-(3-bromophenyl)-1,3-dihydro-2H-benzofuro(3,2-e)-1,4-diazepin-2-one inhibits the reaction [[Adenosine Triphosphate results in increased activity of P2RX4 protein] which affects calcium ion homeostasis], in HEK293 Cells (PMID 27481062)
